Drug group: Cetrimide
KEGG drug group DG00428

## Members
C11279  Myristyltrimethylaminium bromide
D02164  Cetrimide (JAN)

## Comment
ATC code: D08AJ04 D11AC01
